OptFlux repository model iMA871: Beta-alanine biosynthesis
Organism: an organism that the file does not name
1 reaction.

- L-Aspartate_C4H7NO4 => beta-Alanine_C3H7NO2 + CO2_CO2 in the cytoplasm. Aspartate alpha-decarboxylase (EC 4.1.1.11), no gene assigned.